Regulon: HutC regulon
Species: Psychromonas ingrahamii 37
Database: RegPrecise 3
Biological process: Histidine utilization
Effector: cis-Urocanic acid
Regulator family: GntR/Others
Regulator locus tag: Ping_1033
Regulog: HutC - Psychromonadaceae/Aeromonadales
Regulator type: Transcription factor
Regulation mode: repressor
Size: 6 genes in 3 operons
Method: comparative genomics reconstruction; positions are relative to the first gene's start codon

Regulated operons:
Operon hutI-hutG2-hutU-hutH
  Site: CTAATTGTATATACATTTAA at -35 (score 5.7)
  hutI (Ping_1032): Imidazolonepropionase (EC 3.5.2.7)
  hutG2 (Ping_1031): Formiminoglutamase (EC 3.5.3.8)
  hutU (Ping_1030): Urocanate hydratase (EC 4.2.1.49)
  hutH (Ping_1029): Histidine ammonia-lyase (EC 4.3.1.3)
Operon COG3314
  Sites: TATTGTGTATATACAATTAT at -232 (score 5.3); TTAAATGTATACACATTTTA at -95 (score 4.6)
  COG3314 (Ping_1950): Predicted histidine uptake transporter
Operon hutC
  Site: TTATTTGTATAGTCAATTAA at -44 (score 5.2)
  hutC (Ping_1033): Histidine utilization repressor, GntR family
